A biochemical reaction

Equation:
Dihydrorhizobitoxine + 2 Reduced ferredoxin + Oxygen + 2 H+ <=> Rhizobitoxine + 2 Oxidized ferredoxin + 2 H2O

Compounds:
- H2O (C00001, H2O)
- Oxygen (C00007, O2)
- H+ (C00080, H)
- Reduced ferredoxin (C00138)
- Oxidized ferredoxin (C00139)
- Rhizobitoxine (C21887)
- Dihydrorhizobitoxine (C21888, C7H16N2O4)

Name of this reaction: dihydrorhizobitoxine,ferredoxin:oxygen oxidoreductase (3,4 trans-dehydrogenating)
KEGG reaction R12074

Enzymes:
- dihydrorhizobitoxine desaturase (EC 1.14.19.61)

Cross-references:
- RHEA: 56687
